MNXR134719: R06692

Reaction: carminomycin = 13-dihydrocarminomycin
Not balanced or not checked.

The same reaction in each source database:
- ModelSEED rxn04524 (R06692): 13-Dihydrocarminomycin = 2 H+ + Carminomycin
